# Fialuridine (USAN/INN)
KEGG drug D04181

## Properties
- Formula: C9H10FIN2O5
- Exact mass: 371.9618
- Mol weight: 372.09

## Efficacy
- Antiviral, DNA polymerase inhibitor

## Targets
- Herpesvirus DNA polymerase

## Pathways of the targets
- Viral replication (ko03240)

## Classification
- Antimicrobials > Antivirals > Genome replication inhibitor > Herpesvirus DNA polymerase inhibitor

## Cross-references
- CAS: 69123-98-4
- PubChem: 47206127
- LigandBox: D04181
- NIKKAJI: J61.759H
